Deposition of Energy leads to Increase, Oxidative Stress (part 1 of 2)
Key event relationship 2769, AOP-Wiki
Upstream event: Deposition of Energy
Downstream event: Increase, Oxidative Stress

Taxa (evidence): human (moderate), mouse (moderate), rat (high), rabbit (low)
Life stages: Juvenile (high), Adult (moderate)
Sex: Male (high), Female (moderate), Unspecific (high)

Part of:
- Deposition of energy leads to abnormal vascular remodeling (AOP 470)
- Deposition of energy leading to occurrence of cataracts (AOP 478)
- Deposition of energy leading to occurrence of bone loss (AOP 482)
- Deposition of Energy Leading to Learning and Memory Impairment (AOP 483)

Description:
Energy deposited onto biomolecules stochastically in the form on ionizing and non-ionizing radiation can cause direct and indirect molecular-level damage. As energy is deposited in an aqueous solution, water molecules can undergo radiolysis, breaking bonds to produce reactive oxygen species (ROS) (Ahmadi et al., 2021; Karimi et al., 2017) or directly increase function of enzymes involved in ROS generation (i.e. catalaze). Various species of ROS can be generated with differing degrees of biological effects. For example, singlet oxygen, superoxide, and hydroxyl radical are highly unstable, with short half-lives and react close to where they are produced, while species like H2O2 are much more stable and membrane permeable, meaning they can travel from the site of production, reacting elsewhere as a much weaker oxidant (Spector, 1990). In addition, enzymes involved in reactive oxygen and nitrogen species (RONS) production can be directly upregulated following the deposition of energy (de Jager, Cockrell and Du Plessis, 2017). Although less common than ROS, reactive nitrogen species (RNS) can also be produced by energy deposition resulting in oxidative stress (Cadet et al., 2012; Tangvarasittichai & Tangvarasittichai, 2019), a state in which the amount of ROS and RNS, collectively known as RONS, overwhelms the cell’s antioxidant defence system. This loss in redox homeostasis can lead to oxidative damage to macromolecules including proteins, lipids, and nucleic acids (Schoenfeld et al., 2012; Tangvarasittichai & Tangvarasittichai, 2019; Turner et al., 2002).

Evidence collection:
The strategy for collating the evidence to support the relationship is described in Kozbenko et al 2022. Briefly, a scoping review methodology was used to prioritize studies based on a population, exposure, outcome, endpoint statement.

Weight of evidence:
Overall weight of evidence: High

Biological plausibility:
A large body of literature supports the linkage between the deposition of energy and oxidative stress. Multiple reviews describe the relationship in the context of ROS production (Marshall, 1985; Balasubramanian, 2000; Jurja et al., 2014), antioxidant depletion (Cabrera et al., 2011; Fletcher, 2010; Ganea & Harding, 2006; Hamada et al., 2014; Spector, 1990; Schoenfeld et al., 2012; Wegener, 1994), and overall oxidative stress (Eaton, 1994, Tangvarasittichai & Tangvarasittichain, 2019). This includes investigations into the mechanism behind the relationship (Ahmadi et al., 2021; Balasubramanian, 2000; Cencer et al., 2018; Eaton, 1994; Fletcher, 2010; Jiang et al., 2006; Jurja et al., 2014; Padgaonkar et al., 2015; Quan et al., 2021; Rong et al., 2019; Slezak et al., 2015; Soloviev & Kizub, 2019; Tian et al., 2017; Tahimic & Globus, 2017; Varma et al., 2011; Venkatesulu et al., 2018; Wang et al., 2019a; Yao et al., 2008; Yao et al., 2009; Zigman et al., 2000).
Water radiolysis is a main source of free radicals. Energy ionizes water and free radicals are produced that combine to create more stable ROS, such as hydrogen peroxide, hydroxide, superoxide, and hydroxyl (Eaton, 1994; Rehman et al., 2016; Tahimic & Globus, 2017; Tian et al., 2017; Varma et al., 2011; Venkatesulu et al., 2018). ROS formation causes ensuing damage to the body, as ~80% of tissues are comprised of water (Wang et al., 2019a). Ionizing radiation (IR) is a source of energy deposition, it can also interact with molecules, such as nitric oxide (NO), to produce less common free radicals, including RNS (Slezak et al., 2015; Tahimic & Globus, 2017; Wang et al., 2019a). Free radicals can diffuse throughout the cell and damage vital cellular components, such as proteins, lipids, and DNA, as well as dysregulate cellular processes, such as cell signaling (Slezak et al., 2015; Tian et al., 2017).
ROS are also commonly produced by nicotinamide adenine dinucleotide phosphate (NADPH) oxidase (NOX). Deposition of energy can activate NOX and induce expression of its catalytic and cytosolic components, resulting in increased intracellular ROS (Soloviev & Kizub, 2019). Intracellular ROS production can also be initiated through the expression of protein kinase C, which in turn activates NOX through phosphorylation of its cytosolic components (Soloviev & Kizub, 2019). Alternatively, ROS are often formed at the electron transport chain (ETC) of the mitochondria, due to IR-induced electron leakage leading to ionization of the surrounding O2 to become superoxide (Soloviev & Kizub, 2019). Additionally, energy reaching a cell can be absorbed by an unstable molecule, often NADPH, known as a chromophore, which leads to the production of ROS (Balasubramanian, 2000; Cencer et al., 2018; Jiang et al., 2006; Jurja et al., 2014; Padgaonkar et al., 2015; Yao et al., 2009; Zigman et al., 2000).
Energy deposition can also weaken a cell’s antioxidant defence system through the depletion of certain antioxidant enzymes, such as superoxide dismutase (SOD) and catalase (CAT). Antioxidants are consumed during the process of neutralizing ROS, so as energy deposition stimulates the formation of ROS it begins to outpace the rate at which antioxidants are replenished; this results in an increased risk of oxidative stress when their concentrations are low (Belkacémi et al., 2001; Giblin et al., 2002; Ji et al., 2014; Kang et al., 2020; Karimi et al., 2017; Padgaonkar et al., 2015; Rogers et al., 2004; Slezak et al., 2015; Tahimic & Globus, 2017; Wang et al., 2019a; Wegener, 1994; Weinreb & Dovrat, 1996; Zhang et al., 2012; Zigman et al., 1995; Zigman et al., 2000). When the amount of ROS overwhelms the antioxidant defence system, the cell will enter oxidative stress leading to macromolecular and cellular damage (Tangvarasittichai & Tangvarasittichai, 2019).

Empirical evidence:
The relationship between energy deposition and oxidative stress is strongly supported by primary research on the effects of IR on ROS and antioxidant levels (Bai et al., 2020; Cervelli et al., 2017; Hatoum et al., 2006; Huang et al., 2018; Huang et al., 2019; Karam & Radwan, 2019; Kook et al., 2015; Liu et al., 2018; Liu et al., 2019; Mansour, 2013; Philipp et al., 2020; Ramadan et al., 2020; Sharma et al., 2018; Shen et al., 2018; Soltani et al., 2016; Soucy et al., 2010; Soucy et al., 2011; Ungvari et al., 2013; Wang et al., 2016; Wang et al., 2019b; Zhang et al., 2018; Zhang et al., 2020). Of note is that the relationship is demonstrated across studies conducted using various cell types, models and using broad dose ranges as summarized below. Much evidence is available and described to help discern the quantitative understanding of the relationship, since it is well established.
Dose Concordance
It is well-accepted that any dose of radiation will deposit energy onto matter. Doses as low as 1 cGy support this relationship (Tseung et al., 2014). Following the deposition of energy, markers of oxidative stress are observed in the form of RONS, a change in levels of antioxidants, and oxidative damage to macromolecules. These effects have been shown across various organs/tissues and cell types as described below.
RONS
Cardiovascular tissue:
There is a considerable amount of evidence to support this relationship in cell types and tissues of relevance to the cardiovascular system. Recent studies have shown a linear increase in ROS in human umbilical vein endothelial cells (HUVECs) following 0-5 Gy gamma irradiation (Wang et al., 2019b). HUVECs irradiated with 0.25 Gy X-rays (Cervelli et al., 2017) and 9 Gy 250kV photons (Sharma et al., 2018) show increased ROS. Gamma ray irradiated rats at 5 Gy display increased ROS levels in the aorta (Soucy et al., 2010). A study using cerebromicrovascular endothelial cell (CMVECs) showed a dose-dependent increase in ROS from 0-8 Gy gamma irradiation (Ungvari et al., 2013). Additionally, telomerase-immortalized coronary artery endothelial (TICAE) and telomerase-immortalized microvascular endothelial (TIME) cells irradiated with 0.1 and 5 Gy of X-rays displayed increased ROS production (Ramadan et al., 2020). Gut arterioles of rats showed increased ROS following multiple fractions of 2.5 Gy X-ray rat irradiation (Hatoum et al., 2006). Additionally, rats irradiated with 1 Gy of 56Fe expressed increased ROS levels in the aorta (Soucy et al., 2011).
Brain tissue:
Markers of oxidative stress have also been consistently observed in brain tissue. Human neural stem cells subjected to 1, 2 or 5 Gy gamma rays showed a dose-dependent increase in RONS production (Acharya et al., 2010). A dose-dependent increase in ROS was observed in rat brains following 1-10 Gy gamma rays (Collins-Underwood et al., 2008). Neural precursor cells exposed to 0-10 Gy of X-irradiation showed increased ROS levels (Giedzinski et al., 2005; Limoli et al., 2004). Mice brain tissue displayed increased ROS following proton irradiation (Baluchamy et al., 2012; Giedzinski et al., 2005). Neural processor cells expressed linearly increased ROS levels following doses of 56Fe (Limoli et al., 2007). A dose-dependent increase in RONS was also observed after exposure to 1-15 cGy 56Fe irradiation in mice neural stem/precursor cell (Tseng et al., 2014). Human neural stem cells exposed to 5-100 cGy of various ions demonstrated a dose-dependent increase in RONs (Baulch et al., 2015).
Eye tissue:
The eye is also sensitive to the accumulation of free radicals, in a state of antioxidant decline. It has been shown in human lens epithelial cells (HLECs) and HLE-B3 following gamma irradiation of 0.25 and 0.5 Gy that ROS levels are markedly increased (Ahmadi et al., 2021). Exposure to non-ionizing radiation, such as ultraviolet (UV)-B, has also led to increased ROS in HLECs and mice lenses (Ji et al., 2015; Kubo et al., 2010; Rong et al., 2019; Yang et al., 2020)
Bone tissue:
Rat bone marrow-derived mesenchymal stem cell (bmMSCs) irradiated with 2, 5 and 10 Gy gamma rays and murine MC3T3-E1 osteoblast cells irradiated with 2, 4, and 8 Gy of X-rays have shown a dose-dependent increase in ROS levels (Bai et al., 2020; Kook et al., 2015). Murine RAW264.7 cells and rat bmMSC irradiated with 2 Gy of gamma rays displayed increased ROS levels (Huang et al., 2019; Huang et al., 2018; hang et al., 2020). Human bone marrow-derived mesenchymal stem cell (hBMMSCs) irradiated with 2 or 8 Gy X-rays showed increased ROS (Liu et al., 2018; Zhang et al., 2018). Similarly, murine MC3T3-E1 osteoblast-like cells irradiated with 6 Gy of X-rays also displayed increased ROS (Wang et al., 2016). Finally, whole-body irradiation of mice with 2 Gy of 31.6 keV although LET 12C heavy ions showed increased ROS (Liu et al., 2019)
Antioxidants
Blood:
Workers exposed to X-rays at less than 1 mSv/year for an average of 15 years showed around 20% decreased antioxidant activity compared to unexposed controls (Klucinski et al., 2008). Similarly, adults exposed to high background irradiation of 260 mSv/year showed about 50% lower antioxidant activity power compared to controls (Attar, Kondolousy and Khansari, 2007).
Cardiovascular tissue:
Heart tissue of rats following gamma irradiation of rats at 5 and 6 Gy resulted in a decrease in antioxidant levels (Karam & Radwan, 2019; Mansour, 2013). Similarly, HUVECs (Soltani, 2016) and TICAE cells (Philipp et al., 2020) irradiated at 2 Gy and 0.25-10 Gy gamma rays, respectively, displayed decreased antioxidant levels. Mice exposed to 18 Gy of X-ray irradiation showed decreased antioxidants in the aorta (Shen et al., 2018).
Brain tissue:
Mice brain tissue following 2, 10 and 50 cGy whole-body gamma irradiation revealed a dose-dependent change in SOD2 activity (Veeraraghan et al., 2011). Mice brain tissue showed decreased glutathione (GSH) and SOD levels following proton irradiation (Baluchamy et al., 2012)
Eye tissue:
Rats exposed to 15 Gy gamma rays demonstrated decreased antioxidants in the lens tissue (Karimi et al, 2017). Neutron irradiation of rats at 3.6 Sv resulted in a decrease in antioxidants in lens (Chen et al., 2021). A few studies found a dose concordance between UV irradiation and decreased antioxidant levels (Hua et al, 2019; Ji et al, 2015; Zigman et al., 2000; Zigman et al, 1995). HLECs following UVB exposure from 300 J/m2 to 14,400 J/m2 in HLECs showed linear decreases in antioxidant activity (Ji et al., 2015). Similarly, HLEC exposed to 4050, 8100 and 12,150 J/m2 found decreased antioxidant levels (Hua et al., 2019). Following UV irradiation of rabbit and squirrel lens epithelial cells (LECs) showed a linear decrease of antioxidant level, CAT (Zigman et al., 2000; Zigman et al., 1995). Mice exposed to UV irradiation found decreased antioxidant levels in lens (Zhang et al., 2012). Similarly, SOD levels decreased following 0.09 mW/cm 2 UVB exposure of HLECs (Kang et al., 2020).
Bone tissue:
Rat bmMSCs irradiated with 2, 5 and 10 Gy gamma rays and Murine MC3T3-E1 osteoblast cells irradiated with 2, 4, and 8 Gy of X- rays showed a dose-dependent decrease in antioxidant levels (Bai et al., 2020; Kook et al., 2015). hBMMSCs irradiated with 8 Gy X-rays also showed a decrease in antioxidant, SOD, levels (Liu et al., 2018).
Oxidative Damage
Cardiovascular tissue:
HUVECs and rat hearts irradiated by gamma rays at 2 and 6 Gy, respectively, resulted in increased levels of oxidative stress markers, such as malondialdehyde (MDA), and thiobarbituric reactive substances (TBARS) (Mansour, 2013; Soltani, 2016).
Brain tissue:
Mice brain tissue were shown to have increased lipid peroxidation (LPO) as determined by MDA measurements, following proton irradiation at 1 and 2 Gy (Baluchamy et al., 2012). Neural precursor cells from rat hippocampus exposed to 0, 1, 5 and 10 Gy of X- irradiation resulted in increased lipid peroxidation (Limoli et al., 2004).
Eye tissue:
Rats exposed to 15 Gy gamma rays demonstrated increased MDA in lens tissue (Karimi et al, 2017). Neutron irradiation of rats at 3.6 Sv resulted in an initial decrease, followed by an increase in MDA in lens (Chen et al., 2021). Following UV irradiation at 300, 4050, 8100 and 12,150 J/m2, there was an increase in LPO in human lens (Chitchumroonchokchai et al., 2004; Hua et al., 2019). Similarly, LPO increased following 0.09 mW/cm2 UVB exposure of HLECs (Kang et al., 2020).
Time Concordance
It is well-accepted that deposition of energy into matter results in immediate vibrational changes to molecules or ionization events. Deposition of energy is therefore an upstream event to all follow-on latent events like oxidative stress.
RONS
Cardiovascular tissue:
In TICAE and TIME cells, ROS increased at 45 minutes after X-ray irradiation (Ramadan et al., 2020). Superoxide and peroxide production were increased 1 day after 2-8 Gy of gamma irradiation in CMVECs (Unvari et al., 2013).
Bone tissue:
hBMMSCs irradiated with X-rays at 2 Gy showed peak ROS production at 2-8h post-irradiation (Zhang et al., 2018). Murine RAW264.7 cells (can undergo osteoclastogenesis) irradiated with 2 Gy of gamma rays showed increased ROS at 2-8h post- irradiation (Huang et al., 2018).
Brain tissue:
In human lymphoblast cells exposed to 2 Gy of X-rays, ROS were increased at various times between 13 and 29 days post- irradiation (Rugo and Schiestl, 2004). RONS were increased in human neural stem cells at 12-48h post-irradiation with 2 and 5 Gy of gamma rays (Acharya et al., 2010). ROS levels were increased in rat neural precursor cells at 6-24h after irradiation with 1-10 Gy of protons (Giedzinksi et al., 2005). Both 56Fe (1.3 Gy) and gamma ray (2 Gy) irradiation of mice increased ROS levels after 2 months post-irradiation in the cerebral cortex (Suman et al., 2013). ROS were also increased 12 months after 56Fe irradiation (Suman et al., 2013). RONS increased as early as 12h post-irradiation continuing to 8 weeks with 2-200 cGy doses of 56Fe irradiation of mouse neural stem/precursor cells (Tseng et al., 2014). The same cell type irradiated with 1 and 5 Gy of 56Fe irradiation showed increased ROS at 6h post-irradiation, with the last increase observed 25 days post-irradiation (Limoli et al., 2004).
Eye tissue:
Mice exposed to 11 Gy of X-rays showed increased ROS at 9 months post-irradiation in lenses (Pendergrass et al., 2010). In human lens cells, ROS were found increased at 1h after 0.25 Gy gamma ray irradiation (Ahmadi et al., 2021), 15 minutes after 30 mJ/cm2 UV radiation (Jiang et al., 2006), 2.5-120 minutes after 0.014 and 0.14 J/cm2 UV radiation (Cencer et al., 2018), and 24h after 30 mJ/cm2 UVB-radiation (Yang et al., 2020).
Antioxidants
Cardiovascular tissue:
CAT antioxidant enzyme was decreased in mice aortas as early as 3 days post-irradiation, remaining decreased until 84 days after irradiation with 18 Gy of X-rays (Shen et al., 2018). The antioxidant enzymes peroxiredoxin 5 (PRDX5) and SOD were both shown to have the greatest decrease at 24h after 2 Gy gamma irradiation of TICAE cells (Philipp et al., 2020).
Eye tissue:
Bovine lenses irradiated with 44.8 J/cm2 of UVA radiation showed decreased CAT levels at 48-168h post-irradiation (Weinreb and Dovrat, 1996). UV irradiation of mice at 20.6 kJ/m2 led to decreased GSH at both 1 and 16 months post-irradiation in the lens (Zhang et al., 2012). Bovine lens cells exposed to 10 Gy of X-rays showed decreased levels of the antioxidant GSH at 24 and 120h after exposure (Belkacemi et al., 2001).
Oxidative damage markers
Cardiovascular tissue:
Oxidative damage markers 4-hydroxynonemal (4-HNE) and 3-Nitrotyosine (3-NT) were both significantly increased in the aorta of mice at 3 days post-irradiation, remaining increased until 84 days after irradiation with 18 Gy of X-rays (Shen et al., 2018).
Essentiality
Radiation has been found to induce oxidative stress above background levels. Many studies have shown that lower doses of ionizing radiation resulted in decreased levels in markers of oxidative stress in multiple cell types (Acharya et al., 2010; Ahmadi et al., 2021; Bai et al., 2020; Baluchamy et al., 2012 Chen et al., 2021; Collins-Underwood et al., 2008; Giedzinski et al., 2005; Kook et al., 2015; Kubo et al., 2010; Philipp et al., 2020; Ramadan et al., 2020; Ungvari et al., 2013; Veeraraghan et al., 2011; Wang et al., 2019b; Zigman et al., 2000; Zigman et al., 1995). The essentiality of deposition of energy can be assessed through the removal of deposited energy, a physical stressor that does not require to be metabolized in order to elicit downstream effects on a biological system. Studies that do not deposit energy are observed to have no downstream effects.

Uncertainties and inconsistencies:
There are several uncertainties and inconsistencies in this KER.
-
Chen et al. (2021) found that radiation can have adaptive responses. The study used three neutron radiation doses, 0.4 and 1.2 Sv, and 3.6 Sv. After 0.4 and 1.2 Sv, the activity of antioxidant enzymes GSH and SOD increased, and the concentration of malondialdehyde, a product of oxidative stress, decreased. After 3.6 Sv, the opposite was true.
-
While the concentration of most antioxidant enzymes decreases after energy deposition, there is some uncertainty with SOD. Certain papers have found that its concentration decreases with dose (Chen et al., 2021; Hua et al., 2019; Ji et al., 2015; Kang et al., 2020) while others found no difference after irradiation (Rogers et al., 2004; Zigman et al., 1995). Several studies have also found that higher levels of SOD do not increase resistance to UV radiation (Eaton, 1994; Hightower, 1995).
-
At 1-week post-irradiation with 10 Gy of 60Co gamma rays, TICAE cells experienced a significant increase in levels of the antioxidant, PRDX5, contrary to the decrease generally seen in antioxidant levels following radiation exposure (Philipp et al., 2020).
-
Various studies found an increase in antioxidant SOD levels within the brain after radiation exposure (Acharya et al., 2010; Baluchamy et al., 2012; Baulch et al., 2015; Veeraraghan et al., 2011).
-
Chien et al. (2015) found no changes to ROS levels in hippocampal neurons five days after 0.2 Gy of electron radiation.
-
Antioxidants that increase in expression are indicative of the presence of RONS. When antioxidants decrease in expression/activity, this is most likely due to the overwhelming of the antioxidant defence mechanisms
-
There is limited data to support an understanding of deposition of energy leading to oxidative stress at low doses.

Known modulating factors:
Modulating Factors | MF details | Effects on the KER | References
Antioxidants | CAT, GSH-Px, SOD, PRDX, vitamin E, C, carotene, lutein, zeaxanthin, selenium, zinc, alpha-lipoic acid, melatonin, ginko biloba leaf, fermented ginkobiloba leaf, Nigella sativa oil, thymoquinone, and ferulic acid | Adding or withholding antioxidants will decrease or increase the level of oxidative stress respectively | (Zigman et al., 1995; Belkacémi et al., 2001; Chitchumroonchokchai et al., 2004; Fatma et al., 2005; Jiang et al., 2006; Fletcher, 2010; Karimi et al., 2017; Hua et al., 2019; Kang et al., 2020; Yang et al., 2020; Manda et al., 2008; Limoli et al., 2007; Manda et al., 2007; Taysi et al., 2012; Ismail et al., 2016; Demir et al., 2020; Chen et al., 2021)
Age | Increased age | Antioxidant levels are lower and show a greater decrease after radiation in older organisms. This compromises their defence system, resulting in ROS increases and therefore, an increased likelihood of oxidative stress | (Marshall, 1985; Spector, 1990; Giblin et al., 2002; Kubo et al., 2010; Pendergrass et al., 2010; Zhang et al., 2012; Hamada et al., 2014; Tangvarasittichai & Tangvarasittichai, 2019)
Oxygen | Increased oxygen levels | Higher oxygen concentrations increase sensitivity to ROS | (Hightower et al., 1992; Eaton, 1994; Huang et al., 2006; Zhang et al., 2010; Schoenfeld et al., 2012)

Quantitative understanding:
The table below provides some representative examples of quantitative linkages between the two key events. It was difficult to identify a general trend across all the studies due to differences in experimental design and reporting of the data. All data is statistically significant unless otherwise stated.

Response-response relationship:
Dose Concordance
Reference | Experiment Description | Result
Attar, Kondolousy and Khansari, 2007 | In vivo. One hundred individuals between 20 and 50 years old in two villages in Iran exposed to background IR at 260 mSv/year had antioxidant levels measured. The control group was from two villages not exposed to the high background radiation. The total antioxidant levels in the blood were determined by the ferric reducing/antioxidant power assay. | The total antioxidant level was significantly reduced from 1187±199 µmol in the control to 686±170 µmol in the exposed group.
Klucinski et al., 2008 | In vivo. A group of 14 men and 31 women aged 25–54 years working X-ray equipment (receiving doses of less than 1 mSv/year) for an average of 15.3 years (range of 2-33 years) were compared to a control group for antioxidant activity. Antioxidant activity of SOD, glutathione peroxidase (GSH-Px), and CAT in erythrocytes were measured in U/g of hemoglobin. | Enzymes (SOD, GSH, CAT) showed significantly decreased antioxidant activity in the workers. In the controls (U/g of Hb): SOD: 1200 ± 300 GSH-Px: 39 ± 7 CAT: 300 ± 60 In the workers (U/g of Hb): SOD: 1000 ± 200 GSH-Px: 29 ± 4 CAT: 270 ± 50
Limoli et al., 2007 | In vitro. Neural precursor cells isolated from rat hippocampi was exposed to 0.25-5 Gy of 56Fe irradiation at dose rates of 0.5-1.0 Gy/min. ROS were measured 6h post-irradiation. | At a low dose of 0.25 Gy and 0.5 Gy, relative ROS levels were significantly elevated and showed a linear dose response (from ~1 to ~2.25 relative ROS levels) until 1 Gy, where it reached its peak (~3 relative ROS levels). At higher doses, the relative ROS levels decreased.
Tseng et al., 2014 | In vitro. Neural stem/precursor cells isolated from mouse subventricular and hippocampal dentate subgranular zones were exposed to 1-15 cGy of 56Fe irradiation at dose rates ranging from 5-50 cGy/min. RONS levels were measured. | A dose-dependent and significant rise in RONS levels was detected after 56Fe irradiation. 12 h post-irradiation, a steady rise was observed and reached a 6-fold peak after 15 cGy.
Limoli et al., 2004 | In vitro. Neural precursor cells from rat hippocampus were exposed to 0, 1, 5 and 10 Gy of X-irradiation at a dose rate of 4.5 Gy/min. ROS levels were measured. In vivo. MDA was used to quantify oxidative stress. | A dose-dependent increase in ROS levels was seen in the first 12 h post-irradiation, with relative maximums at 12 h after 5 Gy (35% increase) and 24 h after 1 Gy (31% increase). ROS levels measured 1 week after 5 Gy were increased by 180% relative to sham-irradiated controls. MDA levels increased significantly (approximately 1.3-fold) after exposure to 10 Gy.
Collins-Underwood et al., 2008 | In vitro. Immortalized rat brain microvascular endothelial cells were exposed to 1-10 Gy of 137Cs-irradiation at a dose rate of 3.91 Gy/min. Intracellular ROS and O2- production were both measured. | Irradiation resulted in a significant dose-dependent increase in intracellular ROS generation from 1-10 Gy. At 5 Gy, there was an approximate 10-fold increase in ROS levels, and at 10 Gy there was an approximate 20-fold increase.
Giedzinski et al., 2005 | In vitro. Neural precursor cells were irradiated with 1, 2, 5 and 10 Gy of 250 MeV protons (1.7-1.9 Gy/min) and X-irradiation (4.5 Gy/min). ROS levels were measured. | There was a rapid increase in ROS at 6, 12, 18 and 24h after proton irradiation, with an exception at the 1 Gy 18h point. Most notably, at 6h post-irradiation, a dose-dependent increase in relative ROS levels from 1 to 10 Gy was seen that ranged from 15% (at 1 Gy) to 65% (at 10 Gy). Linear regression analysis showed that at ≤2 Gy, ROS levels increased by 16% per Gy. The linear dose response obtained at 24h showed that proton irradiation increased the relative ROS levels by 3% per Gy.
Veeraraghan et al., 2011 | In vivo. Adult mice were exposed to 2, 10 or 50 cGy of whole-body gamma irradiation at 0.81 Gy/min. Brain tissues were harvested 24h post-irradiation. SOD2 levels and activity were measured. | Compared to the controls, the levels of SOD2 expression increased in the brain after 2, 10 and 50 cGy. Analysis revealed a significant and dose-dependent change in SOD2 activity. More specifically, SOD2 activity showed significant increases after 10 (~25% increase above control) and 50 cGy (~60% increase above control), but not 2 cGy.
Baluchamy et al., 2012 | In vivo. Male mice were exposed to whole-body irradiation with 250 MeV protons at 0.01, 1 and 2 Gy and the whole brains were dissected out. ROS, LPO, GSH and total SOD were measured. | Dose-dependent increases in ROS levels was observed compared to controls, with a two-fold increase at 2 Gy. A 2.5 to 3-fold increase in LPO levels was also seen at 1 and 2 Gy, respectively, which was directly correlated with the increase in ROS levels. Additionally, results showed a significant reduction in GSH (~70% decrease at 2 Gy) and SOD activities (~2-fold decrease) following irradiation that was dose-dependent.
Acharya et al., 2010 | In vitro. Human neural stem cells were subjected to 1, 2 or 5 Gy of gamma irradiation at a dose rate of 2.2 Gy/min. RONS and superoxide levels were determined. | Intracellular RONS levels increased by approximately 1.2 to 1.3-fold compared to sham-irradiated controls and was found to be reasonable dose-responsive. At 12h, levels of superoxide increased 2 and 4-fold compared to control for 2 and 5 Gy, respectively. At 24h and 48h, there was a dose-dependent increase in RONS levels. At 7 days, levels of RONS increased approximately 3 to 7-fold for 2 and 5 Gy, respectively.
Baulch et al., 2015 | In vitro. Human neural stem cells were exposed to 5-100 cGy of 16O, 28Si, 48Ti or 56Fe particles (600 MeV) at 10-50 cGy/min. RONS and superoxide levels were determined. | 3 days post-irradiation, oxidative stress was found to increase after particle irradiation. Most notably, exposure to 56Fe resulted in a dose-dependent increase with 100% increase in RONS levels at 100 cGy. Dose-dependent increase was also seen in superoxide levels after 56Fe irradiation. At 7 days post-irradiation, 56Fe irradiation induced significantly lower nitric oxide levels by 47% (5 cGy), 55% (25 cGy) and 45% (100 cGy).
Bai et al., 2020 | In vitro. bmMSCs were taken from 4-week-old, male Sprague-Dawley rats. After extraction, cells were then irradiated with 2, 5, and 10 Gy of 137Cs gamma rays. Intracellular ROS levels and relative mRNA expression of the antioxidants, SOD1, SOD2, and CAT2, were measured to assess the extent of oxidative stress induced by IR. | Cellular ROS levels increased significantly in a dose-dependent manner from 0-10 Gy. Compared to sham-irradiated controls, ROS levels increased by ~15%, ~55%, and ~105% after exposure to 2, 5, and 10 Gy, respectively. Antioxidant mRNA expression decreased in a dose-dependent manner from 0-10 Gy, with significant increases seen at doses 2 Gy for SOD1 and CAT2 and 5 Gy for SOD2. Compared to sham-irradiated controls, SOD1 expression decreased by ~9%, ~18%, and ~27% after exposure to 2, 5, and 10 Gy, respectively. SOD2 expression decreased by ~31% and ~41% after exposure to 5 and 10 Gy, respectively. CAT2 expression decreased by ~15%, ~33%, and ~58% after exposure to 2, 5, and 10 Gy, respectively.
Liu et al., 2018 | In vitro. hBMMSCs were irradiated with 8 Gy of X-rays at a rate of 1.24 Gy/min. Intracellular ROS levels and SOD activity were measured to analyze IR-induced oxidative stress. | Compared to sham-irradiated controls, hBMMSCs irradiated with 8 Gy of X-rays experienced a significant increase to intracellular ROS levels. hBMMSCs irradiated with 8 Gy of X-rays experienced a ~46% reduction in SOD activity.
Kook et al., 2015 | In vitro. Murine MC3T3-E1 osteoblast cells were irradiated with 2, 4, and 8 Gy of X-rays at a rate of 1.5 Gy/min. Intracellular ROS levels and the activity of antioxidant enzymes, including GSH, SOD, CAT, were measured to assess the extent of oxidative stress induced by IR exposure. | Compared to sham-irradiated controls, irradiated MC3T3-E1 cells experienced a dose-dependent increase in ROS levels, with significant increases at 4 and 8 Gy (~26% and ~38%, respectively). Antioxidant enzyme activity initially increased by a statistically negligible amount from 0-2 Gy and then decreased in a dose-dependent manner from 2-8 Gy. SOD activity decreased significantly at 4 and 8 Gy by ~29% and ~59%, respectively. GSH activity similarly decreased significantly at 4 and 8 Gy by ~30% and ~48%, respectively. CAT activity did not change by a statistically significant amount.
Liu et al., 2019 | In vivo. 8–10-week-old, juvenile, female SPF BALB/c mice underwent whole-body irradiation with 2 Gy of 31.6 keV/µm 12C heavy ions at a rate of 1 Gy/min. ROS levels were measured from femoral bone marrow mononuclear cells of the irradiated mice to analyze IR-induced oxidative stress. | Compared to sham-irradiated controls, irradiated mice experienced a ~120% increase in ROS levels.
Zhang et al., 2020 | In vitro. Murine RAW264.7 osteoclast precursor cells were irradiated with 2 Gy of 60Co gamma rays at a rate of 0.83 Gy/min. ROS levels were measured to determine the extent of oxidative stress induced by IR exposure. | Compared to sham-irradiated controls, ROS levels in irradiated RAW264.7 cells increased by ~100%.
Wang et al., 2016 | In vitro. Murine MC3T3-E1 osteoblast-like cells were irradiated with 6 Gy of X-rays. Intracellular ROS production was measured to assess oxidative stress from IR exposure. | Compared to sham-irradiated controls, intracellular ROS production increased by ~81%.
Huang et al., 2018 | In vitro. Murine RAW264.7 osteoblast-like cells were irradiated with 2 Gy of gamma rays at a rate of 0.83 Gy/min. ROS levels were measured to analyze IR-induced oxidative stress. | Compared to sham-irradiated controls, ROS levels in RAW264.7 cells increased by ~138% by 2 h post-irradiation.
Zhang et al., 2018 | In vitro. hBMMSCs were irradiated with 2 Gy of X-rays at a rate of 0.6 Gy/min. Relative ROS concentration was measured to assess the extent of oxidative stress induced by IR. | Compared to sham-irradiated controls, irradiated hBMMSCs experienced a maximum increase of ~90% to ROS levels at 3 h post-irradiation.
Huang et al., 2019 | In vitro. Rat bmMSC were irradiated with 2 Gy of 60Co gamma rays at a rate of 0.83 Gy/min. ROS levels were measured to assess IR-induced oxidative stress. | Compared to sham-irradiated controls, ROS levels in irradiated bone marrow stromal cells increased by approximately 2-fold.
Soucy et al., 2011 | In vivo. 7- to 12-month-old, adult, male Wistar rats underwent whole-body irradiation with 1 Gy of 56Fe heavy ions. ROS production in the aorta was measured along with changes in activity of the ROS-producing enzyme xanthine oxidase (XO) to assess IR-induced oxidative stress. | Compared to sham-irradiated controls, irradiated mice experienced a 74.6% increase in ROS production (from 4.84 to 8.45) and XO activity increased by 36.1% (6.12 to 8.33).
Soucy et al., 2010 | In vivo. 4-month-old, adult, male Sprague-Dawley rats underwent whole-body irradiation with 5 Gy of 137Cs gamma rays. Changes in XO activity and ROS production were measured in the aortas of the mice to assess IR-induced oxidative stress. | Compared to sham-irradiated controls, irradiated mice experienced a ~68% increase in ROS production and a ~46% increase in XO activity.
Karam & Radwan, 2019 | In vivo. Adult male Albino rats underwent irradiation with 5 Gy of 137Cs gamma rays at a rate of 0.665 cGy/s. Activity levels of the antioxidants, SOD and CAT, present in the heart tissue were measured to assess IR-induced oxidative stress. | Compared to the sham-irradiated controls, SOD and CAT activity decreased by 57% and 43%, respectively, after irradiation.
Cervelli et al., 2017 | In vitro. HUVECs were irradiated with 0.25 Gy of X-rays at a rate of 91 mGy/min. ROS production was measured to analyze IR-induced oxidative stress. | Compared to the sham-irradiated controls, irradiated mice experienced a ~171% increase in ROS production (not significant).
Mansour, 2013 | In vivo. Male Wistar rats underwent whole-body irradiation with 6 Gy of 137Cs gamma rays at a rate of 0.012 Gy/s. MDA was measured from heart homogenate, along with the antioxidants: SOD, GSH, and GSH-Px. | Compared to sham-irradiated controls, MDA increased by 65.9%. SOD, GSH-Px, and GSH decreased by 33.8%, 42.4%, and 50.0%, respectively.
Soltani, 2016 | In vitro. HUVECs were irradiated with 2 Gy of 60Co gamma rays at a dose rate of 0.6 Gy/min. Markers of oxidative stress, including reduced GSH and TBARS, were measured to assess GSH depletion and LPO, respectively. | Compared to non-irradiated controls, sham-irradiated cells experienced a ~28% decrease in GSH and a ~433% increase in TBARS.
Wang et al., 2019b | In vitro. HUVECs were irradiated with 0.2, 0.5, 1, 2, and 5 Gy of 137Cs gamma rays. ROS production was measured to assess IR-induced oxidative stress. | Compared to sham-irradiated controls, ROS production increase significantly ~32% at 5 Gy. While changes to ROS production were insignificant at doses <2 Gy, following a linear increase from 0-5 Gy.
Sharma et al., 2018 | In vitro. HUVECs were irradiated with 9 Gy of photons. ROS production was measured to determine the effects of IR on oxidative stress. | Compared to sham-irradiated controls, irradiated HUVECs displayed ~133% increase in ROS production.
Hatoum et al., 2006 | In vivo. Sprague-Dawley rats were irradiated with 9 fractions of 2.5 Gy of X-rays for a cumulative dose of 22.5 Gy at a rate of 2.43 Gy/min. Production of the ROS superoxide and peroxide in gut arterioles were measured to determine the level of oxidative stress caused by irradiation. | ROS production started increasing compared to the sham-irradiated control after the second dose and peaked at the fifth dose. By the ninth dose, superoxide production increased by 161.4% and peroxide production increased by 171.3%.
Phillip et al., 2020 | In vitro. Human TICAE cells were irradiated with 0.25, 0.5, 2, and 10 Gy of 60Co gamma rays at a rate of 0.4 Gy/min. Levels of the antioxidants, SOD1 and PRDX5 were measured to assess oxidative stress from IR exposure. | While SOD1 levels did not follow a dose-dependent pattern. At 2 Gy, SOD1 decreased about 0.5-fold. At 1 week post-irradiation, PRDX5 remained at approximately control levels for doses <2 Gy but increased by ~60% from 2-10 Gy. PRDX5 only decreased at 2 Gy and 24h post-irradiation.
Ramadan et al., 2020 | In vitro. Human TICAE/TIME cells were irradiated with 0.1 and 5 Gy of X-rays at a dose rate of 0.5 Gy/min. Intracellular ROS production was measured to determine the extent of IR-induced oxidative stress. | ROS production saw a dose-dependent increase in both TICAE and TIME cells. By 45 min post-irradiation, 0.1 Gy of IR had induced increases to ROS production of ~3.6-fold and ~8-fold in TICAE and TIME cells, respectively, compared to sham-irradiated controls. 5 Gy of IR caused more significant increases to ROS production of ~18-fold and ~17-fold in TICAE and TIME cells, respectively, compared to sham-irradiated controls.
Shen et al., 2018 | In vivo. 8-week-old, female, C57BL/6 mice were irradiated with 18 Gy of X-rays. Levels of the oxidative markers, 4-HNE and 3-NT, and the antioxidants, CAT and heme oxygenase 1 (HO-1) were measured in the aortas of the mice. | Compared to sham-irradiated controls, irradiated mice saw maximum increases of ~1.75-fold on day 14 and ~2.25-fold on day 7 to 4-HNE and 3-NT levels, respectively. While CAT levels decreased up to 0.33-fold on day 7, HO-1 levels increased by ~1.9-fold on day 7.
Ungvari et al., 2013 | In vitro. The CMVECs of adult male rats were irradiated with 2, 4, 6, and 8 Gy of 137Cs gamma rays. Production of the reactive oxygen species, peroxide and O2.-, were measured to assess the extent of IR-induced oxidative stress. | Compared to sham-irradiated controls, production of peroxide in CMVECs of irradiated mice 1 day post exposure increased in a dose-dependent manner from 0-8 Gy, with significant changes observed at doses >4 Gy. At 8 Gy, peroxide production had increased ~3.25-fold. Production of O2.- followed a similar dose-dependent increase with significant observed at doses >6 Gy. At 8 Gy, O2.- production increased ~1.6-fold. 14 days post-exposure, IR-induced changes to ROS production were not significant for either peroxide or O2.- and did not show a dose-dependent pattern. ROS production progressively decreased from 0-4 Gy and then recovered from 6-8 Gy back to control levels.
Ahmadi et al., 2021 | In vitro. HLEC and HLE-B3 cells were exposed to 0.1, 0.25 and 0.5 Gy of gamma irradiation at 0.3 and 0.065 Gy/min. Intracellular ROS levels were measured. | In HLE-B3 cells, there were about 7 and 17% ROS-positive cells 1 h after exposure to 0.25 and 0.5 Gy respectively at 0.3 Gy/min. 24 h after exposure there were about 10% ROS-positive cells after 0.5 Gy at 0.3 Gy/min. 1 h after exposure there were about 13 and 17% ROS-positive cells at 0.25 and 0.5 Gy and 0.065 Gy/min. 24 h after exposure there were 8% ROS-positive cells after 0.5 Gy and 0.065 Gy/min. In human lens epithelial cells 1 h after exposure there were about 10 and 19% ROS-positive cells after 0.25 and 0.5 Gy at 0.3 Gy/min. After exposure to 0.5 Gy at 0.065 Gy/min there were about 16 and 9% ROS-positive cells one and 24 h after exposure.